Equation: menaquinone-8 + formate + H(+) = menaquinol-8 + CO2
Left side:
- menaquinone-8: CHEBI:44027; formula C51H72O2, charge 0; SMILES CC(C)=CCC/C(C)=C/CC/C(C)=C/CC/C(C)=C/CC/C(C)=C/CC/C(C)=C/CC/C(C)=C/CC/C(C)=C/CC1=C(C)C(=O)c2ccccc2C1=O
- formate: CHEBI:15740; formula CHO2, charge -1; SMILES O=C[O-]
- H(+) [hydron]: CHEBI:15378; formula H, charge 1; SMILES [H+]
Right side:
- menaquinol-8: CHEBI:61684; formula C51H74O2, charge 0; SMILES CC(C)=CCC/C(C)=C/CC/C(C)=C/CC/C(C)=C/CC/C(C)=C/CC/C(C)=C/CC/C(C)=C/CC/C(C)=C/Cc1c(C)c(O)c2ccccc2c1O
- CO2 [carbon dioxide]: CHEBI:16526; formula CO2, charge 0; SMILES O=C=O
Reaction SMILES (left to right): CC(C)=CCC/C(C)=C/CC/C(C)=C/CC/C(C)=C/CC/C(C)=C/CC/C(C)=C/CC/C(C)=C/CC/C(C)=C/C/C1=C(\C)C(=O)C2=CC=CC=C2C1=O.[H]C(=O)[O-].[H+]>>CC(C)=CCC/C(C)=C/CC/C(C)=C/CC/C(C)=C/CC/C(C)=C/CC/C(C)=C/CC/C(C)=C/CC/C(C)=C/CC1=C(O)C2=CC=CC=C2C(O)=C1C.O=C=O
Status: approved, chemically balanced.
Specific form of: a menaquinone + formate + H(+) = a menaquinol + CO2 (RHEA:29063)

Enzyme classification: EC 1.17.5.3, formate dehydrogenase-N
Gene Ontology function: GO:0036397 formate dehydrogenase (quinone) activity
Rhea entry RHEA:29067.
